Organism: Bos taurus
Type: enzyme
General function: Involved in zinc ion binding

## Associated metabolites
Zinc

Protein: PRICKLE1 protein (gene PRICKLE1, UniProt A5D7T1, BMDBP02511)